Organism: Nitrosomonas europaea (strain ATCC 19718 / CIP 103999 / KCTC 2705 / NBRC 14298)

Sub-pathway: heme O from protoheme
Step 1 of 1: Protoheme IX farnesyltransferase, gene ctaB (NE1010), UniProt Q82VQ6, EC 2.5.1.141
  heme b + (2E,6E)-farnesyl diphosphate + H2O = Fe(II)-heme o + diphosphate [RHEA:28070]
  Location: Cell inner membrane; Multi-pass membrane protein
  Evidence for the pathway: by sequence model

Pathway: heme O biosynthesis (porphyrin-containing compound metabolism) in Nitrosomonas europaea (strain ATCC 19718 / CIP 103999 / KCTC 2705 / NBRC 14298).
